# tRNA (guanosine18-2'-O)-methyltransferase
EC 2.1.1.34
Class: Transferases > Transferring one-carbon groups > Methyltransferases
Systematic name: S-adenosyl-L-methionine:tRNA (guanosine18-2'-O)-methyltransferase
Also called: tRNA (Gm18) 2'-O-methyltransferase; tRNA (Gm18) methyltransferase; TrmH; SpoU

## Reaction
  S-adenosyl-L-methionine + guanosine18 in tRNA = S-adenosyl-L-homocysteine + 2'-O-methylguanosine18 in tRNA

## Reactions in KEGG
  S-Adenosyl-L-methionine + tRNA guanine <=> S-Adenosyl-L-homocysteine + tRNA containing 2'-O-methylguanosine (R02917)

## Substrates
  S-adenosyl-L-methionine; guanosine18 in tRNA

## Products
  S-adenosyl-L-homocysteine; 2'-O-methylguanosine18 in tRNA

## Comment
  The enzyme catalyses the methylation of guanosine18 in tRNA.

## Orthologs
  tRNA guanosine-2'-O-methyltransferase (TRM3, TARBP1, K15333): human TARBP1; budding yeast TRM3; Arabidopsis AT4G17610
  tRNA (guanosine-2'-O-)-methyltransferase (trmH, K00556): E. coli trmH

## History
  EC 2.1.1.34 created 1972, modified 2005, modified 2011

## References
  Gefter ML. The in vitro synthesis of 2'-omethylguanosine and 2-methylthio 6N (gamma,gamma, dimethylallyl) adenosine in transfer RNA of Escherichia coli. Biochem Biophys Res Commun 36:435-41 (1969) PMID:4898378
  Kumagai I et al. Thermally induced biosynthesis of 2'-O-methylguanosine in tRNA from an extreme thermophile, Thermus thermophilus HB27. Proc Natl Acad Sci U S A 77:1922-6 (1980) PMID:6990416
  Hori H et al. Substrate recognition of tRNA (Guanosine-2'-)-methyltransferase from Thermus thermophilus HB27. J Biol Chem 273:25721-7 (1998) PMID:9748240
  Pleshe E et al. Structure of a class II TrmH tRNA-modifying enzyme from Aquifex aeolicus. Acta Crystallogr Sect F Struct Biol Cryst Commun 61:722-8 (2005) PMID:16511140
  Ochi A et al. Flexible recognition of the tRNA G18 methylation target site by TrmH methyltransferase through first binding and induced fit processes. J Biol Chem 285:9018-29 (2010) PMID:20053984
